Ortholog: ELL-associated factor
KEGG ortholog K15186
Symbol: EAF

Functional classification:
KEGG Orthology (KO) > Brite Hierarchies > Protein families: genetic information processing > Transcription machinery
Transcription machinery > Eukaryotic type > RNA polymerase II system > Other transcription-related factors > Super elongation complex (SEC)

Genes in model organisms:
Homo sapiens (human): EAF2, EAF1
Mus musculus (house mouse): Eaf2, Eaf1
Drosophila melanogaster (fruit fly): Eaf
Caenorhabditis elegans (nematode): eaf-1
Arabidopsis thaliana (thale cress): AT1G71080, AT5G38050
Rattus norvegicus (rat): Eaf2, Eaf1
Danio rerio (zebrafish): eaf1, eaf2
Schizosaccharomyces pombe (fission yeast): eaf1
Oryza sativa japonica (Japanese rice): 4324047

References:
Kong SE et al. ELL-associated factors 1 and 2 are positive regulators of RNA polymerase II elongation factor ELL. Proc Natl Acad Sci U S A 102:10094-8 (2005) doi:10.1073/pnas.0503017102
